# Calcitonin eel Drug Metabolism (SMP0129118)

Organism: Homo sapiens
Category: Metabolite Pathway / Metabolic

## Proteins
Calcitonin (CALCA, P01258)

## Compounds and other labels in the diagram
Amino acids; Protein